Olfr732 (MGI:MGI:3030566)
Organism: Mus musculus
Type: Gene Ontology causal activity model

Annotated activities:
- Or4n4 acts causally upstream of or within sensory perception of smell [sequence alignment: PMID 14611657]
- Or4n4 acts causally upstream of or within G protein-coupled receptor signaling pathway [sequence alignment: PMID 14611657]
- Or4n4 has olfactory receptor activity [sequence alignment: PMID 14611657]
Other statements:
- Or4n4 (located in membrane) [sequence alignment: PMID 14611657]